The Osteoclast Fusion Complex (OFC) Family (TC 1.N.1)
=====================================================

Transporter Classification Database family. Class 1: Channels/Pores; subclass 1.N: . 1 transport systems.

1.N.1.1.1  The Osteoclast fusion complex including DC-STAMP (470 aas; 7 TMSs), OC-STAMP (566 aas and 7 TMSs) and Leucocyte surface antigen, CD47 of 323 aas and 5 TMSs (Chiu et al. 2016; Møller et al. 2016; Zhang et al. 2014). CD47 is homologous to the first 5 TMSs of Presenilin-1 of Homo sapiens (1.A.54.1.1). It is therefore a presenilin homologue (unpublished observation). Sulforaphene (SFE) downregulates mRNA expression of DC-STAMP, OC-STAMP, and Atp6v0d2, which encode cell-cell fusion molecules (Takagi et al. 2017). SFE attenuates pre-osteoclast multinucleation via suppression of cell-cell fusion. ITIM on DC-STAMP is a functional motif that regulates osteoclast differentiation through the NFATc1/Ca2+ axis (Chiu et al. 2017).
Example: SFC of Homo sapiens
Substrates: molecule
Proteins: DCSTAMP (Q9H295) - Dendritic cell-specific transmembrane protein - Homo sapiens (Human) - 7 TMS; OCSTAMP (Q9BR26) - Osteoclast stimulatory transmembrane protein - Homo sapiens (Human) - 7 TMS - Membrane / Multi-pass membrane protein; CD47 (Q08722) - Leukocyte surface antigen CD47 - Homo sapiens (Human) - 5 TMS
Structures: 2JJS, 2JJT, 2VSC, 4CMM, 4KJY, 5IWL, 5TZ2, 5TZT, 5TZU